Organism: Bacillus anthracis

Sub-pathway: agmatine from L-arginine
Step 1 of 1: Arginine decarboxylase, gene speA (BA_4172), UniProt Q81MS2, EC 4.1.1.19
  L-arginine + H(+) = agmatine + CO2 [RHEA:17641]
  Cofactors: pyridoxal 5'-phosphate
  Location: Cytoplasm

Pathway: agmatine biosynthesis (amine and polyamine biosynthesis) in Bacillus anthracis.
